Eplerenone (JP18/USAN/INN)
KEGG drug D01115
Also called: Inspra (TN)

Properties:
  Formula: C24H30O6
  Exact mass: 414.2042
  Mol weight: 414.49

Efficacy:
  Antihypertensive, Aldosterone antagonist

Diseases:
  Hypertension

Targets:
  NR3C2 (MR)

Pathways of the targets:
  Aldosterone-regulated sodium reabsorption (hsa04960)

Metabolism:
  Enzyme: CYP3A4

Class:
  Cardiovascular agent
  DG03231  Antihypertensive
  DG01676  Aldosterone antagonist
  DG01885  Potassium-sparing diuretic
  Metabolizing enzyme substrate
  DG01633  CYP3A/CYP3A4 substrate
  DG02913  CYP3A4 substrate

Classification:
  Anatomical Therapeutic Chemical (ATC) classification > C CARDIOVASCULAR SYSTEM > C03 DIURETICS > C03D ALDOSTERONE ANTAGONISTS AND OTHER POTASSIUM-SPARING AGENTS > C03DA Aldosterone antagonists > C03DA04 Eplerenone
  USP drug classification > Cardiovascular Agents > Mineralocorticoid Receptor Antagonist > Eplerenone
  Therapeutic category of drugs in Japan > 2  Agents affecting individual organs > 21  Cardiovascular agents > 214  Antihypertensives > 2149  Others
  Drug groups > Cardiovascular agent > DG03231  Antihypertensive > DG01676  Aldosterone antagonist
  Drug groups > Cardiovascular agent > DG01885  Potassium-sparing diuretic
  Drug groups > Metabolizing enzyme substrate > DG01633  CYP3A/CYP3A4 substrate > DG02913  CYP3A4 substrate
  Drug classes > Cardiovascular agent > DG01676  Aldosterone antagonist
  Drug classes > Cardiovascular agent > DG03231  Antihypertensive
  Target-based classification of drugs > Nuclear receptors > Estrogen like receptors > 3-Ketosteroid receptor > NR3C2 (MR)
  Drugs listed in the Japanese Pharmacopoeia > Chemicals
  New drug approvals in the USA [br08319.html] > New molecular entities and new therapeutic biological products
  New drug approvals in Japan [br08318.html] > Drugs with new active ingredients
  New drug approvals in the USA, Europe and Japan [br08328.html] > Approval dates by FDA, EMA and PMDA
  Drug metabolizing enzymes and transporters [br08309.html] > Drug metabolizing enzymes

Comment:
  Spironolactone derivative
  Same as: C12512
  Therapeutic category: 2149
  ATC code: C03DA04
  Product: D01115<JP/US>

Cross-references:
  CAS: 107724-20-9
  PubChem: 7848178
  PDB-CCD: YNU[PDBj]
  LigandBox: D01115
  NIKKAJI: J835.298D
